Me3 (MGI:MGI:1916679)
GO-CAM causal activity model. Organism: Mus musculus.

Other statements:
- Me3 (located in mitochondrion) [high throughput direct assay: PMID 18614015]